# FDPS, farnesyl diphosphate synthase (Homo sapiens)

Lipid-related gene in the LIPID MAPS Proteome Database (LMP001166). Gene ID 2224. UniProt P14324.

Synonyms: FPPS; FPS
Alternate names: farnesyl pyrophosphate synthase; FPP synthase; FPP synthetase; geranyltranstransferase; dimethylallyltranstransferase; (2E,6E)-farnesyl diphosphate synthase; farnesyl pyrophosphate synthetase, dimethylallyltranstransferase, geranyltranstransferase
Map Location: 1q22
EC Number: 2.5.1.10
Summary: This gene encodes an enzyme that catalyzes the production of geranyl pyrophosphate and farnesyl pyrophosphate from isopentenyl pyrophosphate and dimethylallyl pyrophosphate. The resulting product, farnesyl pyrophosphate, is a key intermediate in cholesterol and sterol biosynthesis, a substrate for protein farnesylation and geranylgeranylation, and a ligand or agonist for certain hormone receptors and growth receptors. Drugs that inhibit this enzyme prevent the post-translational modifications of small GTPases and have been used to treat diseases related to bone resorption. Multiple pseudogenes have been found on chromosomes 1, 7, 14, 15, 21 and X. Multiple transcript variants encoding different isoforms have been found for this gene.[provided by RefSeq, Oct 2008]
Catalytic Activity: Dimethylallyl diphosphate + isopentenyl diphosphate = diphosphate + geranyl diphosphate.
Catalytic Activity: Geranyl diphosphate + isopentenyl diphosphate = diphosphate + (2E,6E)-farnesyl diphosphate.
Cofactor: Name=Mg(2+); Xref=ChEBI
Enzyme Regulation: Inactivated by interferon-induced RSAD2. This inactivation may result of disruption of lipid rafts at the plasma membrane, and thus have an antiviral effect since many enveloped viruses need lipid rafts to bud efficiently out of the cell.
Function: Key enzyme in isoprenoid biosynthesis which catalyzes the formation of farnesyl diphosphate (FPP), a precursor for several classes of essential metabolites including sterols, dolichols, carotenoids, and ubiquinones. FPP also serves as substrate for protein farnesylation and geranylgeranylation. Catalyzes the sequential condensation of isopentenyl pyrophosphate with the allylic pyrophosphates, dimethylallyl pyrophosphate, and then with the resultant geranylpyrophosphate to the ultimate product farnesyl pyrophosphate.
Pathway: Isoprenoid biosynthesis; farnesyl diphosphate biosynthesis; farnesyl diphosphate from geranyl diphosphate and isopentenyl diphosphate: step 1/1.
Pathway: Isoprenoid biosynthesis; geranyl diphosphate biosynthesis; geranyl diphosphate from dimethylallyl diphosphate and isopentenyl diphosphate: step 1/1.
Similarity: Belongs to the FPP/GGPP synthase family.
Subcellular Location: Cytoplasm.
Subunit: Homodimer. Interacts with RSAD2. Interacts with HTLV-1 protein p13(II). {ECO
KEGG pathways: HTLV-I infection; Influenza A
GO function: dimethylallyltranstransferase activity (IEA); geranyltranstransferase activity (IEA); metal ion binding (IEA); poly(A) RNA binding (IDA)
GO process: cholesterol biosynthetic process (TAS); farnesyl diphosphate biosynthetic process (IEA); geranyl diphosphate biosynthetic process (IEA); small molecule metabolic process (TAS); viral process (IEA)
GO component: cytoplasm (IDA); cytosol (TAS); mitochondrion (IEA); nucleus (IDA)
Domains: Isoprenoid synthase domain; Polyprenyl synthetase